# PRR14
Organism: Homo sapiens
Identifier: Q9BWN1
Protein name: Proline-rich protein 14

Regulation collected from pathway and interaction resources:
1. Binding partners, no direction known: APP [HINT, InnateDB; PMID 21244100, 21832049]; CBX3 [HINT, HuRI, IntAct; PMID 33961781, 32296183]; CBX5 [HINT, HPRD, HuRI, IntAct, SPIKE; PMID 20562864, 33961781, 16189514, 31515488, 32296183, 17145710]

Intercellular roles and location: intracellular